pyrimidine salvage pathway

Organisms with evidence: Arabidopsis thaliana
Source: PlantCyc 17.0

Steps:
1. uridine + H2O => D-ribofuranose + uracil (EC 3.2.2.3; URIDINE-NUCLEOSIDASE-RXN)
   enzyme: uridine nucleosidase [Arabidopsis thaliana], encoded by URH1 (AT2G36310); evidence: PMID 21235647, 19293370. Note: Uridine ribohydrolase, a critical enzyme for uridine degradation, has only been recently cloned from Arabidopsis An in vitro assay with the recombinant protein revealed that uridine is the preferred substrate CITS: [19293370]|.. xanthosine was also somewhat favored with a maximal catalytic activity only about 6-fold lower than for uridine. Inosine was hydrolyzed at a much lower rate, and adenosine was even less effective as a substrate. NSH1/URH1 can also act on methyluridine. Cytidine was not metabolized as a substrate. Arabidopsis NSH1 over-expression mutants have an increased capability to degrade imported uridine. miRNA- repressed mutants had decreased ability to degrade uridine.
   enzyme: uridine ribohydrolase [Arabidopsis thaliana], encoded by URH1 (AT2G36310); evidence: PMID 21235647, 19293370. Note: Uridine ribohydrolase, a critical enzyme for uridine degradation, has only been recently cloned from Arabidopsis An in vitro assay with the recombinant protein revealed that uridine is the preferred substrate CITS: [19293370]|.. xanthosine was also somewhat favored with a maximal catalytic activity only about 6-fold lower than for uridine. Inosine was hydrolyzed at a much lower rate, and adenosine was even less effective as a substrate. NSH1/URH1 can also act on methyluridine. Cytidine was not metabolized as a substrate. Arabidopsis NSH1 over-expression mutants have an increased capability to degrade imported uridine. miRNA- repressed mutants had decreased ability to degrade uridine.
   follows step 3
2. 5-phospho-α-D-ribose 1-pyrophosphate + uracil => pyrophosphate + UMP (EC 2.4.2.9; URACIL-PRIBOSYLTRANS-RXN)
   enzyme: uridine kinase/uracil phosphoribosyltransferase [Arabidopsis thaliana], encoded by AT5G40870; located in cytoplasm; evidence: PMID 17143579. Note: The cDNA encoding a bifunctional enzyme expressing both uridine activity (UK) and uracil phosphoribosyltransferase activity (UPRT) has been identified in Arabidopsis thaliana. The uridine kinase activity was found in the N-terminal region whereas the uracil phosphoribosyltransferase activity was located in the C-terminal region. The molecular function of UK, i.e. catalyzing the formation of uridine 5'-monophosphate (UMP) from uridine and adenine 5'-triphosphate (ATP) and UPRT, i.e. catalyzing the formation of UMP from uracil and phosphoribosyl-alpha-1-pyrophosphate (PRPP), respectively was confirmed in mutants and double mutants of E. coli. These mutants were unable to express UK and/or UPRT activities and therefore unable to use either the uracil compound equivalent 5-fluorouracil (5-FU) or the uridine compound equivalent 5-fluorouridine (5-FD). Wildtype bacteria treated with this compounds show severely retarded growth and this phentotype could be rescued from the unimpaired mutants by transgenic expressing the corresponding AtUT/UPRT1 gene from Arabidopsis thalaiana. The same results were obtained by expression of the single UT or UPRT domains from AtUT/UPTR1 in those mutants. In addition, Arabidopsis wildtype plants also show a retardation growth phenotype and a severe loss of chlorophyll after treatment with 5-FU and 5-FD whereas an Arabidopsis T-DNA insertion mutant defective in the corresponding gene (At5g40870, AtUT/UPRT1) was not impaired at all.
   enzyme: uracil phosphoribosyltransferase [Arabidopsis thaliana], encoded by AT3G53900; located in plastid; evidence: PMID 19563437. Note: Six homologous genes are predicted to encode proteins with uracil phosphoribosyltransferase (UPRT) domains in Arabidopsis thaliana. Five of the six genes are very similar to each other, and encode dual-domain proteins, with the N-terminal encoding a uridine kinase. These genes were named UKL1 through UKL5 (for UK-like). The 6th gene, UPP, encodes a mono-domain UPRT protein. Assays performed with all six genes and Escherichia coli mutants lacking the genes pyrF (responsible for the last step of the de novo pyrimidine synthesis pathway), udp (uridine phosphorylase) and upp (UPRT) tested which of these genes could enable the mutant to grow with uracil as the sole pyrimidine sourcere. The results showed clearly that only the UPP gene was able to restore such growth. Furthermore, characterization of T-DNA insertion mutants for the UPP, UKL1, UKL2 and UKL3 genes showed that the disruption of the single UPP gene is sufficient to abolish UPRT function in Arabidopsis thaliana. Thus, it is believed that the UPRT domains of the UKL1-UKL5 genes are inactive, and that UPP is the only active UPRT in Arabidopsis thaliana. Using a translational fusion between the first 125 amino acids of the UPP protein and the green fluorescent protein it was shown that the protein is targeted to plastids.
3. UMP + H2O => uridine + phosphate (EC 3.1.3.5; RXNQT-4150)
   no enzyme is linked to this step in the database
   follows step 4
4. uridine + GTP => H+ + UMP + GDP (EC 2.7.1.48; URKI-RXN)
   enzyme: uridine kinase/uracil phosphoribosyltransferase [Arabidopsis thaliana], encoded by AT5G40870; located in cytoplasm; evidence: PMID 17143579. Note: The cDNA encoding a bifunctional enzyme expressing both uridine activity (UK) and uracil phosphoribosyltransferase activity (UPRT) has been identified in Arabidopsis thaliana. The uridine kinase activity was found in the N-terminal region whereas the uracil phosphoribosyltransferase activity was located in the C-terminal region. The molecular function of UK, i.e. catalyzing the formation of uridine 5'-monophosphate (UMP) from uridine and adenine 5'-triphosphate (ATP) and UPRT, i.e. catalyzing the formation of UMP from uracil and phosphoribosyl-alpha-1-pyrophosphate (PRPP), respectively was confirmed in mutants and double mutants of E. coli. These mutants were unable to express UK and/or UPRT activities and therefore unable to use either the uracil compound equivalent 5-fluorouracil (5-FU) or the uridine compound equivalent 5-fluorouridine (5-FD). Wildtype bacteria treated with this compounds show severely retarded growth and this phentotype could be rescued from the unimpaired mutants by transgenic expressing the corresponding AtUT/UPRT1 gene from Arabidopsis thalaiana. The same results were obtained by expression of the single UT or UPRT domains from AtUT/UPTR1 in those mutants. In addition, Arabidopsis wildtype plants also show a retardation growth phenotype and a severe loss of chlorophyll after treatment with 5-FU and 5-FD whereas an Arabidopsis T-DNA insertion mutant defective in the corresponding gene (At5g40870, AtUT/UPRT1) was not impaired at all.

Genes (3): URH1, AT5G40870, AT3G53900

Identifier: PWYQT-4445
Pathway class: Pyrimidine Nucleotide Biosynthesis
Linked pathways: 5-phospho-α-D-ribose 1-pyrophosphate -> PRPP biosynthesis; UMP -> UMP biosynthesis I
References: PMID 16669783, 15820655, 14977572, 5075284, 17143579, 15806101, 14593172

Summary:
General background: Pyrimidine nucleotide are essential compounds required in a plethora of metabolic events that ensure normal growth, development and reproduction of plants [PMID 16669783]. As true for the nucleotides fabricated in the superpathway of purine nucleotides de novo biosynthesis I pyrimidines are produced in a energy consuming biosynthetic pathway (see UMP biosynthesis), hence plants have developed ways to recycle nucleosides and components in metabolic low-cost pathways such as in the pyrimidine salvage pathway (this pathway). It appears that a tight correlation exists in plants which connects pyrimidine de novo biosynthesis and salvage pathway in a coordinately regulated manner [PMID 15820655]. When cells are at rest the demand for nucleotides can be generally satisfied by reusing preformed nucleosides and bases through the corresponding salvage pathways. It has also been reported that in time of high requisition such as germination, pollen tube growth, flowering, and seed set the salvage pathway appears to be the preferred source for nucleotide production during the first few hours which only later on switches over to the de novo biosynthesis of pyrimidine nucleotides [PMID 14977572]. About the pathway: Uridine 5'-monophosphate (UMP) is the end product of the de novo biosynthesis. UMP can be recycled via two compounds involved in pyrimidine metabolism, i.e. the base uracil and the nucleoside uridine. Uracil is the only base that can be directly reused whereas pyrimidine nucleosides such as uridine and cytidine are restored to their corresponding nucleotides UMP and CMP, respectively [PMID 5075284]. The only enzyme that has been functionally characterized in the Arabidopsis pathway is the bi-functional uridine kinase/ uracil phosphoribosyltransferase (AtUK/UPRT1). The uridine kinase activity was found in the N-terminal region of the gene whereas the uracil phosphoribosyltransferase activity was located in the C-terminal region. The molecular function of UK, i.e. catalyzing the formation of uridine 5'-monophosphate (UMP) from uridine and adenine 5'-triphosphate (ATP) and UPRT, i.e. catalyzing the formation of UMP from uracil and phosphoribosyl-α-1-pyrophosphate (PRPP), respectively was confirmed in mutants and double mutants of E. coli [PMID 17143579]. It has been shown that certain enzymes involved in salvage pathways e.g. uracil phosphoribosyltransferase (UPRT) exist in small gene families in plants with the isoforms being differentially expressed either in the cytosol or plastids [PMID 15806101] [PMID 14593172]. The two other enzymes of the Arabidopsis pyrimidine salvage pathway, i.e. the pyrimidin specific 5'-nucleotidase (EC 3.1.3.5) and the uridine nucleosidase (EC 3.2.2.3) have not yet been cloned and remain to be characterized.
